PPP1CC (protein phosphatase 1 catalytic subunit gamma)
Homo sapiens, PhosphoSitePlus regulatory sites

Protein type: EC 3.1.3.16; Motility/polarity/chemotaxis; Nucleolus; PHOSPHATASE; Protein phosphatase, Ser/Thr (non-receptor)
UniProt: P36873

Modified sites with a known effect (3):
- T307 phosphorylation: EKKKPNAtRPVTPPR | function: enzymatic activity, inhibited | note: in vitro | PMID 10880350
- T311 phosphorylation: PNATRPVtPPRGMIT | function: enzymatic activity, inhibited | PMID 20948546
- T318 phosphorylation: TPPRGMItKQAKK__ | function: enzymatic activity, inhibited | note: in vitro | PMID 10880350
